One subsystem of Recon3D, a genome-scale metabolic model of Homo sapiens, version 3.01: 284 reactions and 97 genes (part 2 of 2).

reaction | equation | compartment | EC | gene rule | PMID
2,4-Dienoyl Coenzyme A Reductase (NADPH) | H+ + NADPH + Coenzyme A-18-Cooh-16E-Dinor-Lte5 <-> NADP+ + Coenzyme A-18-Cooh-15E-Dinor-Lte4 | peroxisome | 1.3.1.34 | DECR2 | 12054595
Dodecenoyl Coenzyme A Isomerase | Coenzyme A-18-Cooh-15E-Dinor-Lte4 <-> 16E-18-Oxo-18 Coenzyme A-Dinor-Lte4 | peroxisome | 5.3.3.8 | ECI2 or EHHADH | 12054595
Enoyl Coenzyme A Hydratase | H2O + 16E-18-Oxo-18 Coenzyme A-Dinor-Lte4 <-> 16(S)-Hydroxy-18-Oxo-18 Coenzyme A-Lte4 | peroxisome | 4.2.1.17 | EHHADH | 12054595
3-Hydroxyacyl Coenzyme A Dehydrogenase | H+ + NADH + 16,18-Oxo-18 Coenzyme A-Dinor-Lte4 <-> NAD+ + 16(S)-Hydroxy-18-Oxo-18 Coenzyme A-Lte4 | peroxisome | 1.1.1.35 | HSD17B4 or EHHADH | 12054595
Alcohol Dehydrogenase | NAD+ + W-Hydroxyl Leukotriene B4 <-> H+ + NADH + 20-Oxo-Leukotriene B4 | mitochondrion | 1.1.1.1 | ADHFE1 | 11368003, 9799565, 9862787
Aldehyde Dehydrogenase (NAD+) | H2O + NAD+ + 20-Oxo-Leukotriene B4 <-> 2 H+ + NADH + W-Carboxy Leukotriene B4 | mitochondrion | 1.2.1.3 | ALDH2 or ALDH1B1 or ALDH7A1 | 11368003, 9799565, 9862787
Long-Chain-Fatty-Acid- Coenzyme A Ligase | CoA + ATP + W-Carboxy Leukotriene B4 <-> AMP + Diphosphate + 20 Coenzyme A-20-Oxo-Leukotriene B4 | mitochondrion | 6.2.1.3 | ACSL4 or ACSL3 or ACSL1 or ACSL5 or ACSL6 | 9784915
Acyl Coenzyme A Oxidase | Oxygen + 20 Coenzyme A-20-Oxo-Leukotriene B4 -> Hydrogen Peroxide + 18E-20-Oxo-20 Coenzyme A-Ltb4 | mitochondrion | 1.3.3.6 | ACOX1 | 12054595
Enoyl Coenzyme A Hydratase | H2O + 18E-20-Oxo-20 Coenzyme A-Ltb4 <-> 20 Coenzyme A-20-Oxo-18R-Hydroxyleucotriene B4 | mitochondrion | 4.2.1.17 | ECHS1 or HADHA or EHHADH or HADHB | 12054595
3-Hydroxyacyl Coenzyme A Dehydrogenase | NAD+ + 20 Coenzyme A-20-Oxo-18R-Hydroxyleucotriene B4 <-> H+ + NADH + 18,20-Dioxo-20 Coenzyme A-Leukotriene B4 | mitochondrion | 1.1.1.35 | HSD17B4 or EHHADH or HADH or HSD17B10 | 12054595
Carbonyl Reductase (NADPH) | H+ + NADPH + W-Carboxy Leukotriene B4 <-> NADP+ + 20-COOH-10,11-Dihydro-Leukotriene B4 | mitochondrion | 1.1.1.184 | DHRS4 | 8847485, 9862787
Aldehyde Dehydrogenase (NAD+) | H2O + NAD+ + 20-Oxo-Leukotriene B4 <-> 2 H+ + NADH + W-Carboxy Leukotriene B4 | cytosol | 1.2.1.3 | ALDH9A1 or ALDH3A1 | 11368003, 9799565, 9862787
Long-Chain-Fatty-Acid- Coenzyme A Ligase | ATP + CoA + W-Carboxy Leukotriene B4 <-> AMP + Diphosphate + 20 Coenzyme A-20-Oxo-Leukotriene B4 | cytosol | 6.2.1.3 | ACSL6 | 9784915
Leukotriene-B4 20-Monooxygenase | Oxygen + H+ + NADPH + W-Hydroxyl Leukotriene B4 -> H2O + NADP+ + 20-Dihydroxyleukotriene B4 | cytosol | 1.14.13.30 | - | 11368003, 9799565, 9862787
Leukotriene-B4 20-Monooxygenase | Oxygen + H+ + NADPH + 20-Dihydroxyleukotriene B4 -> H2O + NADP+ + 20-Trihydroxy-Leukotriene-B4 | cytosol | 1.14.13.30 | - | 11368003, 9799565, 9862787
Carbonyl Reductase (NADPH) | NADP+ + 6-Trans-Leukotriene B4 (5S,12R-Dihydroxy-6E,8E,10E,14Z-Eicosatetraenoic Acid) <-> H+ + NADPH + 5-Oxo-6-Trans-Leukotriene B4 | cytosol | 1.1.1.184 | CBR3 or CBR1 | 9694844
Carbonyl Reductase (NADPH) | NADP+ + 6E-12-Epi-Leukotriene B4 (5S,12S-Dihydroxy-6E,8E,10E,14Z-Eicosatetraenoic Acid) <-> H+ + NADPH + 5-Oxo-6E-12-Epi-Leukotriene B4 | mitochondrion | 1.1.1.184 | DHRS4 | 9694844
Unspecific Monooxygenase | H+ + NADPH + 5-Oxo-6E-12-Epi-Leukotriene B4 <-> NADP+ + 6,7-Dihydro-5-Oxo-12-Epi-Leukotriene B | mitochondrion | 1.14.14.1 | - | 9694844
Long-Chain-Fatty-Acid- Coenzyme A Ligase | CoA + ATP + 6,7-Dihydro-5-Oxo-12-Epi-Leukotriene B <-> AMP + Diphosphate + 5-Oxo-12(R)-Hydroxy-Eicosa-8E,10E,14Z-Trienoyl Coenzyme A | mitochondrion | 6.2.1.3 | ACSL4 or ACSL3 or ACSL1 or ACSL5 or ACSL6 | 9784915
Acyl Coenzyme A Oxidase | Oxygen + 5-Oxo-12(R)-Hydroxy-Eicosa-8E,10E,14Z-Trienoyl Coenzyme A -> Hydrogen Peroxide + 5-Oxo-12(R)-Hydroxy-Eicosa-2E,8E,10E,14Z-Tetraenoyl Coenzyme A | mitochondrion | 1.3.3.6 | ACOX1 | 7649996
Enoyl Coenzyme A Hydratase | H2O + 5-Oxo-12(R)-Hydroxy-Eicosa-2E,8E,10E,14Z-Tetraenoyl Coenzyme A <-> 3(S),12(R)-Dihydroxy-5-Oxo-Eicosa-8E,10E,14Z-Trienoyl Coenzyme A | mitochondrion | 4.2.1.17 | ECHS1 or HADHA or EHHADH or HADHB | 7649996
3-Hydroxyacyl Coenzyme A Dehydrogenase | NAD+ + 3(S),12(R)-Dihydroxy-5-Oxo-Eicosa-8E,10E,14Z-Trienoyl Coenzyme A <-> H+ + NADH + 3,5-Dioxo-12(R)-Hydroxy-Eicosa-8E,10E,14Z-Trienoyl Coenzyme A | mitochondrion | 1.1.1.35 | HSD17B4 or EHHADH or HADH or HSD17B10 | 7649996
Long-Chain-Fatty-Acid- Coenzyme A Ligase | CoA + ATP + 6,7-Dihydro-5-Oxo-12-Epi-Leukotriene B <-> AMP + Diphosphate + 5-Oxo-12(S)-Hydroxy-Eicosa-8E,10E,14Z-Trienoyl Coenzyme A | mitochondrion | 6.2.1.3 | ACSL4 or ACSL3 or ACSL1 or ACSL5 or ACSL6 | 9784915
Acyl Coenzyme A Oxidase | Oxygen + 5-Oxo-12(S)-Hydroxy-Eicosa-8E,10E,14Z-Trienoyl Coenzyme A -> Hydrogen Peroxide + 5-Oxo-12(S)-Hydroxy-Eicosa-2E,8E,10E,14Z-Tetraenoyl Coenzyme A | mitochondrion | 1.3.3.6 | ACOX1 | 7649996
Enoyl Coenzyme A Hydratase | H2O + 5-Oxo-12(S)-Hydroxy-Eicosa-2E,8E,10E,14Z-Tetraenoyl Coenzyme A <-> 3(S),12(S)-Dihydroxy-5-Oxo-Eicosa-8E,10E,14Z-Trienoyl Coenzyme A | mitochondrion | 4.2.1.17 | ECHS1 or HADHA or EHHADH or HADHB | 7649996
3-Hydroxyacyl Coenzyme A Dehydrogenase | NAD+ + 3(S),12(S)-Dihydroxy-5-Oxo-Eicosa-8E,10E,14Z-Trienoyl Coenzyme A <-> H+ + NADH + 3,5-Dioxo-12(S)-Hydroxy-Eicosa-8E,10E,14Z-Trienoyl Coenzyme A | mitochondrion | 1.1.1.35 | HSD17B4 or EHHADH or HADH or HSD17B10 | 7649996
Carbonyl Reductase (NADPH) | NADP+ + 6E-12-Epi-Leukotriene B4 (5S,12S-Dihydroxy-6E,8E,10E,14Z-Eicosatetraenoic Acid) <-> H+ + NADPH + 5-Oxo-6E-12-Epi-Leukotriene B4 | peroxisome | 1.1.1.184 | DHRS4 | 9694844
Unspecific Monooxygenase | H+ + NADPH + 5-Oxo-6E-12-Epi-Leukotriene B4 <-> NADP+ + 6,7-Dihydro-5-Oxo-12-Epi-Leukotriene B | peroxisome | 1.14.14.1 | - | 9694844
Long-Chain-Fatty-Acid- Coenzyme A Ligase | CoA + ATP + 6,7-Dihydro-5-Oxo-12-Epi-Leukotriene B <-> AMP + Diphosphate + 5-Oxo-12(R)-Hydroxy-Eicosa-8E,10E,14Z-Trienoyl Coenzyme A | peroxisome | 6.2.1.3 | SLC27A2 or ACSL4 or ACSL3 or ACSL1 or ACSL5 or ACSL6 | 9784915
Acyl Coenzyme A Oxidase | Oxygen + 5-Oxo-12(R)-Hydroxy-Eicosa-8E,10E,14Z-Trienoyl Coenzyme A -> Hydrogen Peroxide + 5-Oxo-12(R)-Hydroxy-Eicosa-2E,8E,10E,14Z-Tetraenoyl Coenzyme A | peroxisome | 1.3.3.6 | ACOX3 or ACAA1 or ACOX2 or ACOX1 | 7649996
Enoyl Coenzyme A Hydratase | H2O + 5-Oxo-12(R)-Hydroxy-Eicosa-2E,8E,10E,14Z-Tetraenoyl Coenzyme A <-> 3(S),12(R)-Dihydroxy-5-Oxo-Eicosa-8E,10E,14Z-Trienoyl Coenzyme A | peroxisome | 4.2.1.17 | EHHADH | 7649996
3-Hydroxyacyl Coenzyme A Dehydrogenase | NAD+ + 3(S),12(R)-Dihydroxy-5-Oxo-Eicosa-8E,10E,14Z-Trienoyl Coenzyme A <-> H+ + NADH + 3,5-Dioxo-12(R)-Hydroxy-Eicosa-8E,10E,14Z-Trienoyl Coenzyme A | peroxisome | 1.1.1.35 | HSD17B4 or EHHADH | 7649996
Long-Chain-Fatty-Acid- Coenzyme A Ligase | CoA + ATP + 6,7-Dihydro-5-Oxo-12-Epi-Leukotriene B <-> AMP + Diphosphate + 5-Oxo-12(S)-Hydroxy-Eicosa-8E,10E,14Z-Trienoyl Coenzyme A | peroxisome | 6.2.1.3 | SLC27A2 or ACSL4 or ACSL3 or ACSL1 or ACSL5 or ACSL6 | 9784915
Acyl Coenzyme A Oxidase | Oxygen + 5-Oxo-12(S)-Hydroxy-Eicosa-8E,10E,14Z-Trienoyl Coenzyme A -> Hydrogen Peroxide + 5-Oxo-12(S)-Hydroxy-Eicosa-2E,8E,10E,14Z-Tetraenoyl Coenzyme A | peroxisome | 1.3.3.6 | ACOX3 or ACAA1 or ACOX2 or ACOX1 | 7649996
Enoyl Coenzyme A Hydratase | H2O + 5-Oxo-12(S)-Hydroxy-Eicosa-2E,8E,10E,14Z-Tetraenoyl Coenzyme A <-> 3(S),12(S)-Dihydroxy-5-Oxo-Eicosa-8E,10E,14Z-Trienoyl Coenzyme A | peroxisome | 4.2.1.17 | EHHADH | 7649996
3-Hydroxyacyl Coenzyme A Dehydrogenase | NAD+ + 3(S),12(S)-Dihydroxy-5-Oxo-Eicosa-8E,10E,14Z-Trienoyl Coenzyme A <-> H+ + NADH + 3,5-Dioxo-12(S)-Hydroxy-Eicosa-8E,10E,14Z-Trienoyl Coenzyme A | peroxisome | 1.1.1.35 | HSD17B4 or EHHADH | 7649996
Unspecific Monooxygenase | H+ + NADPH + 5-Oxo-6E-12-Epi-Leukotriene B4 <-> NADP+ + 6,7-Dihydro-5-Oxo-12-Epi-Leukotriene B | cytosol | 1.14.14.1 | - | 9694844
Long-Chain-Fatty-Acid- Coenzyme A Ligase | ATP + CoA + 6,7-Dihydro-5-Oxo-12-Epi-Leukotriene B <-> AMP + Diphosphate + 5-Oxo-12(S)-Hydroxy-Eicosa-8E,10E,14Z-Trienoyl Coenzyme A | cytosol | 6.2.1.3 | ACSL6 | 9784915
Unspecific Monooxygenase | H+ + NADPH + 5-Oxo-6E-12-Epi-Leukotriene B4 <-> NADP+ + 6,7-Dihydro-5-Oxo-12-Epi-Leukotriene B | endoplasmic reticulum | 1.14.14.1 | CYP1A1 or CYP1A2 or CYP2E1 or CYP3A4 or CYP2C8 or CYP2D6 or CYP2A6 or CYP19A1 or CYP2C9 or CYP4B1 or CYP2B6 or CYP3A5 or CYP2A7 or CYP3A7 or CYP2F1 or CYP2C18 or CYP2J2 or CYP4F8 or CYP1B1 or CYP2A13 or CYP4Z1 or CYP4X1 or CYP2S1 or CYP3A43 or CYP4F11 or CYP4F12 | 9694844
Long-Chain-Fatty-Acid- Coenzyme A Ligase | ATP + CoA + 6,7-Dihydro-5-Oxo-12-Epi-Leukotriene B <-> AMP + Diphosphate + 5-Oxo-12(R)-Hydroxy-Eicosa-8E,10E,14Z-Trienoyl Coenzyme A | endoplasmic reticulum | 6.2.1.3 | SLC27A2 or ACSL4 or ACSL3 or ACSL1 or ACSL5 or ACSL6 | 9784915
Long-Chain-Fatty-Acid- Coenzyme A Ligase | ATP + CoA + 6,7-Dihydro-5-Oxo-12-Epi-Leukotriene B <-> AMP + Diphosphate + 5-Oxo-12(S)-Hydroxy-Eicosa-8E,10E,14Z-Trienoyl Coenzyme A | endoplasmic reticulum | 6.2.1.3 | SLC27A2 or ACSL4 or ACSL3 or ACSL1 or ACSL5 or ACSL6 | 9784915
Unspecific Monooxygenase | NADP+ + 6,7-Dihydro-Leukotriene B4 <-> H+ + NADPH + 6,7-Dihydro-5-Oxo-Leukotriene B4 | cytosol | 1.14.14.1 | - | 9694844
Long-Chain-Fatty-Acid- Coenzyme A Ligase | ATP + CoA + 6,7-Dihydro-5-Oxo-Leukotriene B4 <-> AMP + Diphosphate + 5-Oxo-12(R)-Hydroxy-Eicosa-8E,10E,14Z-Trienoyl Coenzyme A | cytosol | 6.2.1.3 | ACSL6 | 9784915
Unspecific Monooxygenase | NADP+ + 6,7-Dihydro-Leukotriene B4 <-> H+ + NADPH + 6,7-Dihydro-5-Oxo-Leukotriene B4 | endoplasmic reticulum | 1.14.14.1 | CYP1A1 or CYP1A2 or CYP2E1 or CYP3A4 or CYP2C8 or CYP2D6 or CYP2A6 or CYP19A1 or CYP2C9 or CYP4B1 or CYP2B6 or CYP3A5 or CYP2A7 or CYP3A7 or CYP2F1 or CYP2C18 or CYP2J2 or CYP4F8 or CYP1B1 or CYP2A13 or CYP4Z1 or CYP4X1 or CYP2S1 or CYP3A43 or CYP4F11 or CYP4F12 | 9694844
3-Hydroxyacyl Coenzyme A Dehydrogenase | NAD+ + 3(S),12(R)-Dihydroxy-5-Oxo-Eicosa-8E,10E,14Z-Trienoyl Coenzyme A <-> H+ + NADH + 3,5-Dioxo-12(R)-Hydroxy-Eicosa-8E,10E,14Z-Trienoyl Coenzyme A | cytosol | 1.1.1.35 | HSD17B10 | 7649996
Palmitoyl Coenzyme A Hydrolase | H2O + 3-Oxo-10(R)-Hydroxy-Octadeca-6E,8E,12Z-Trienoyl Coenzyme A <-> H+ + CoA + 3-Oxo-10(R)-Hydroxy-Octadeca-6E,8E,12Z-Trienoate | cytosol | 3.1.2.2 | ACOT6 or ACOT1 or BAAT | 11673457
3-Hydroxyacyl Coenzyme A Dehydrogenase | NAD+ + 3(S),12(S)-Dihydroxy-5-Oxo-Eicosa-8E,10E,14Z-Trienoyl Coenzyme A <-> H+ + NADH + 3,5-Dioxo-12(S)-Hydroxy-Eicosa-8E,10E,14Z-Trienoyl Coenzyme A | cytosol | 1.1.1.35 | HSD17B10 | 7649996
Palmitoyl Coenzyme A Hydrolase | H2O + 3-Oxo-10(S)-Hydroxy-Octadeca-6E,8E,12Z-Trienoyl Coenzyme A <-> H+ + CoA + 3-Oxo-10(S)-Hydroxy-Octadeca-6E,8E,12Z-Trienoate | cytosol | 3.1.2.2 | ACOT6 or ACOT1 or BAAT | 11673457
RE3421 | Prostaglandin J2 <-> Delta12-Prostaglandin J2 | mitochondrion | 1.5.1.29 | - | 11786541, 8521498
Glutathione Transferase | Reduced Glutathione + Delta12-Prostaglandin J2 <-> S-(9-Deoxy-Delta9,12-Prostaglandin D2)-Glutathione | mitochondrion | 2.5.1.18 | GSTZ1 or MGST1 or GSTK1 | 9755286
Leukotriene-B4 20-Monooxygenase | Oxygen + H+ + NADPH + 10,11-Dihydro-12-Epi-Leukotriene B4 -> H2O + NADP+ + 20-Oh-10,11-Dihydro-Leukotriene B4 | endoplasmic reticulum | 1.14.13.30 | CYP4F2 or CYP4F3 or CYP4F22 | 8244977, 9862787
Leukotriene-B4 20-Monooxygenase | Oxygen + H+ + NADPH + 20-Oh-10,11-Dihydro-Leukotriene B4 -> H2O + NADP+ + 10,11-Dihydro-20-Dihydroxy-Leukotriene B4 | endoplasmic reticulum | 1.14.13.30 | CYP4F2 or CYP4F3 or CYP4F22 | 8244977, 9862787
Leukotriene-B4 20-Monooxygenase | Oxygen + H+ + NADPH + 10,11-Dihydro-20-Dihydroxy-Leukotriene B4 -> H2O + NADP+ + 10,11-Dihydro-20-Trihydroxy-Leukotriene B4 | endoplasmic reticulum | 1.14.13.30 | CYP4F2 or CYP4F3 or CYP4F22 | 8244977, 9862787
Palmitoyl Coenzyme A Hydrolase | H2O + 3(S),10(R)-Oh-Octadeca-6-Trans-4,12-Cis-Trienoyl Coenzyme A <-> H+ + CoA + 3(S),10(R)-Oh-Octadeca-6-Trans-4,12-Cis-Trienoate | cytosol | 3.1.2.2 | ACOT6 or ACOT1 or BAAT | 11673457
Long-Chain-Fatty-Acid- Coenzyme A Ligase | ATP + CoA + 10,11-Dihydro-12-Epi-Leukotriene B4 <-> AMP + Diphosphate + 10,11-Dihydro-Ltb4 Coenzyme A | endoplasmic reticulum | 6.2.1.3 | SLC27A2 or ACSL4 or ACSL3 or ACSL1 or ACSL5 or ACSL6 | 9784915
3-Hydroxyacyl Coenzyme A Dehydrogenase | NAD+ + 3(S),5(S),12(R)-Trihydroxy-Eicosa-8-Trans-6,14-Cis-Trienoyl Coenzyme A <-> H+ + NADH + 3-Oxo-5(S),12(R)-Dihydroxy-Eicosa-8-Trans-6,14-Cis-Trienoyl Coenzyme A | cytosol | 1.1.1.35 | HSD17B10 | 11368003, 9862787
Arachidonate 5-Lipoxygenase | Oxygen + Timnodonic Acid C20:5, N-3 -> 5-Hydroperoxy-Epa | cytosol | 1.13.11.34 | - | 10617998
RE3486 | 5-Hydroperoxy-Epa <-> H2O + Leukotriene A5 | cytosol | 1.14.13.30 | - | 8847485
Leukotriene-A4 Hydrolase | H2O + Leukotriene A5 <-> Leukotriene B5 | cytosol | 3.3.2.6 | - | 6096400, 6330066
Leukotriene-B4 20-Monooxygenase | Oxygen + H+ + NADPH + Leukotriene B5 -> H2O + NADP+ + 20-Hydroxy-Leukotriene B5 | cytosol | 1.14.13.30 | - | 8847485
RE3492 | H2O + Leukotriene A5 <-> 5,12-Dihydroxy-6E-Ltb5 | cytosol | 1.3.3.6 | - | 8847485
Leukotriene-C4 Synthase | Reduced Glutathione + Leukotriene A5 <-> Leukotriene C5 | cytosol | 4.4.1.20 | - | 6096400, 6330066
Gamma-Glutamyltransferase | H2O + Leukotriene C5 <-> L-Glutamate + Leukotriene D5 | cytosol | 2.3.2.2 | - | 6096400, 6330066
RE3493 | 2 H+ + 5-Hydroperoxy-Epa <-> H2O + (+-)-5-Hydroxy-6E,8Z,11Z,14Z,17Z-Eicosapentaenoic Acid | cytosol | 1.3.3.6 | - | 6330066
Carbonyl Reductase (NADPH) | NADP+ + (+-)-5-Hydroxy-6E,8Z,11Z,14Z,17Z-Eicosapentaenoic Acid <-> H+ + NADPH + 5-Oxo-EPE | cytosol | 1.1.1.184 | CBR3 or CBR1 | 8847485
Arachidonate 5-Lipoxygenase | Oxygen + Timnodonic Acid C20:5, N-3 -> 5-Hydroperoxy-Epa | nucleus | 1.13.11.34 | ALOX5 | 10617998
Prostaglandin-Endoperoxide Synthase | Oxygen + Timnodonic Acid C20:5, N-3 -> 15(S)-Hydroperoxy-Epe | cytosol | 1.14.99.1 | - | 11034610
Prostaglandin-Endoperoxide Synthase | Oxygen + Timnodonic Acid C20:5, N-3 -> 15(S)-Hydroperoxy-Epe | nucleus | 1.14.99.1 | PTGS1 or PTGS2 | 11034610
Prostaglandin-Endoperoxide Synthase | Oxygen + Timnodonic Acid C20:5, N-3 -> 15(S)-Hydroperoxy-Epe | endoplasmic reticulum | 1.14.99.1 | PTGS1 or PTGS2 | 11034610
Prostaglandin-Endoperoxide Synthase | Oxygen + Timnodonic Acid C20:5, N-3 -> 15(S)-Hydroperoxy-Epe | peroxisome | 1.14.99.1 | ACOX2 | 11034610
Prostaglandin-E Synthase | Prostaglandin H3 <-> Prostaglandin-E3 | cytosol | 5.3.99.3 | - | 12234478
Prostaglandin-E Synthase | Prostaglandin H3 <-> Prostaglandin-E3 | nucleus | 5.3.99.3 | PTGES3 | 12234478
Arachidonate 5-Lipoxygenase | Oxygen + 15R-Hydroxy-5Z,8Z,11Z,13E,17Z-Eicosapentaenoic Acid -> H2O + 5(S),6(S)-Epoxy-15(R)-HEPE | nucleus | 1.13.11.34 | ALOX5 | 11034610
Arachidonate 5-Lipoxygenase | Oxygen + 15R-Hydroxy-5Z,8Z,11Z,13E,17Z-Eicosapentaenoic Acid -> H2O + 5(S),6(S)-Epoxy-15(R)-HEPE | endoplasmic reticulum | 1.13.11.34 | - | 11034610
Microsomal Epoxide Hydrolase | H2O + 5(S),6(S)-Epoxy-15(R)-HEPE <-> 15-Epi-Lipoxin B5 | endoplasmic reticulum | 3.3.2.9 | EPHX1 | 11034610
Microsomal Epoxide Hydrolase | H2O + 5(S),6(S)-Epoxy-15(R)-HEPE <-> 15-Epi-Lipoxin A5 | endoplasmic reticulum | 3.3.2.9 | EPHX1 | 11034610
Microsomal Epoxide Hydrolase | H2O + 5(S),6(S)-Epoxy-15(R)-HEPE <-> 15-Epi-Lipoxin B5 | cytosol | 3.3.2.9 | EPHX2 | 11034610
Microsomal Epoxide Hydrolase | H2O + 5(S),6(S)-Epoxy-15(R)-HEPE <-> 15-Epi-Lipoxin B5 | peroxisome | 3.3.2.9 | EPHX2 | 11034610
Microsomal Epoxide Hydrolase | H2O + 5(S),6(S)-Epoxy-15(R)-HEPE <-> 15-Epi-Lipoxin A5 | cytosol | 3.3.2.9 | EPHX2 | 11034610
Microsomal Epoxide Hydrolase | H2O + 5(S),6(S)-Epoxy-15(R)-HEPE <-> 15-Epi-Lipoxin A5 | peroxisome | 3.3.2.9 | EPHX2 | 11034610
Carbonyl Reductase (NADPH) | NADP+ + (+-)-5-Hydroxy-6E,8Z,11Z,14Z,17Z-Eicosapentaenoic Acid <-> H+ + NADPH + 5-Oxo-EPE | peroxisome | 1.1.1.184 | DHRS4 | 8847485
Arachidonate 5-Lipoxygenase | Oxygen + 18R-Hydroxy-5Z,8Z,11Z,14Z,16E-Eicosapentaenoic Acid -> H2O + 5,6-Epoxy,18R-HEPE | cytosol | 1.13.11.34 | - | 11034610
RE3499 | H2O + 5,6-Epoxy,18R-HEPE <-> 5,12,18R-TriHEPE | cytosol | 1.1.1.35 | - | 11034610
Arachidonate 5-Lipoxygenase | Oxygen + 18R-Hydroxy-5Z,8Z,11Z,14Z,16E-Eicosapentaenoic Acid -> H2O + 5,6-Epoxy,18R-HEPE | nucleus | 1.13.11.34 | ALOX5 | 11034610
Leukotriene-B4 20-Monooxygenase | Oxygen + H+ + NADPH + Leukotriene B5 -> H2O + NADP+ + 20-Hydroxy-Leukotriene B5 | endoplasmic reticulum | 1.14.13.30 | CYP4F2 or CYP4F3 or CYP4F22 | 8847485
Glutathione Transferase | Reduced Glutathione + 9-Deoxy-Delta12-Prostaglandin D2 <-> S-(9-Deoxy-Delta12-Prostaglandin D2)-Glutathione | cytosol | 2.5.1.18 | - | 9755286
Prostaglandin-F Synthase | H+ + NADPH + S-(9-Deoxy-Delta12-Prostaglandin D2)-Glutathione <-> NADP+ + S-(11-Hydroxy-9-Deoxy-Delta12-Prostaglandin D2)-Glutathione | cytosol | 1.1.1.188 | - | 9755286
Glutathione Transferase | Reduced Glutathione + 9-Deoxy-Delta12-Prostaglandin D2 <-> S-(9-Deoxy-Delta12-Prostaglandin D2)-Glutathione | mitochondrion | 2.5.1.18 | GSTZ1 or MGST1 or GSTK1 | 9755286
Glutathione Transferase | Reduced Glutathione + Prostaglandin J2 <-> S-(Prostaglandin J2)-Glutathione | mitochondrion | 2.5.1.18 | GSTZ1 or MGST1 or GSTK1 | 9755286
Leukotriene-E4 20-Monooxygenase | H+ + Oxygen + NADPH + Leukotriene E4 -> H2O + NADP+ + 20-Hydroxy-Leukotriene E4 | peroxisome | 1.14.13.34 | - | 12054595
Alcohol Dehydrogenase | NAD+ + 20-Hydroxy-Leukotriene E4 <-> H+ + NADH + 20-Oxo-Leukotriene E4 | peroxisome | 1.1.1.1 | - | 12054595
Aldehyde Dehydrogenase (NAD+) | NAD+ + H2O + 20-Oxo-Leukotriene E4 <-> 2 H+ + NADH + 20-Cooh-Leukotriene E4 | peroxisome | 1.2.1.3 | - | 12054595
Long-Chain-Fatty-Acid- Coenzyme A Ligase | CoA + ATP + 20-Cooh-Leukotriene E4 <-> AMP + Diphosphate + Coenzyme A-20-Cooh-Lte4 | peroxisome | 6.2.1.3 | SLC27A2 or ACSL4 or ACSL3 or ACSL1 or ACSL5 or ACSL6 | 9784915
Acyl Coenzyme A Oxidase | Oxygen + Coenzyme A-20-Cooh-Lte4 -> Hydrogen Peroxide + 18E-20-Oxo-20 Coenzyme A-Lte4 | peroxisome | 1.3.3.6 | ACOX3 or ACAA1 or ACOX2 or ACOX1 | 12054595
Enoyl Coenzyme A Hydratase | H2O + 18E-20-Oxo-20 Coenzyme A-Lte4 <-> 18(R)-Hydroxy-20-Oxo-20 Coenzyme A-Lte4 | peroxisome | 4.2.1.17 | EHHADH | 12054595
3-Hydroxyacyl Coenzyme A Dehydrogenase | H+ + NADH + Coenzyme A-20-Cooh-18-Oxo-Lte4 <-> NAD+ + 18(R)-Hydroxy-20-Oxo-20 Coenzyme A-Lte4 | peroxisome | 1.1.1.35 | HSD17B4 or EHHADH | 12054595
Glutathione Transferase | Reduced Glutathione + Prostaglandin-A2 <-> S-(Prostaglandin A2)-Glutathione | cytosol | 2.5.1.18 | - | 9755286
Glutathione Transferase | Reduced Glutathione + Prostaglandin-A2 <-> S-(Prostaglandin A2)-Glutathione | endoplasmic reticulum | 2.5.1.18 | MGST3 or MGST2 or MGST1 | 9755286
Glutathione Transferase | Reduced Glutathione + Prostaglandin-A1 <-> S-(Prostaglandin A1)-Glutathione | mitochondrion | 2.5.1.18 | GSTZ1 or MGST1 or GSTK1 | 9755286
Glutathione Transferase | Reduced Glutathione + Prostaglandin-A1 <-> S-(Prostaglandin A1)-Glutathione | endoplasmic reticulum | 2.5.1.18 | MGST3 or MGST2 or MGST1 | 9755286
Palmitoyl Coenzyme A Hydrolase | H2O + 18 Coenzyme A-18-Oxo-Dinorleukotriene B4 <-> H+ + CoA + Omega-Carboxy-Trinor-Leukotriene B4 | cytosol | 3.1.2.2 | ACOT6 or ACOT1 or BAAT | 11673457
Long-Chain-Fatty-Acid- Coenzyme A Ligase | CoA + ATP + W-Carboxy Leukotriene B4 <-> AMP + Diphosphate + 20 Coenzyme A-20-Oxo-Leukotriene B4 | peroxisome | 6.2.1.3 | SLC27A2 or ACSL4 or ACSL3 or ACSL1 or ACSL5 or ACSL6 | 9784915
Acyl Coenzyme A Oxidase | Oxygen + 20 Coenzyme A-20-Oxo-Leukotriene B4 -> Hydrogen Peroxide + 18E-20-Oxo-20 Coenzyme A-Ltb4 | peroxisome | 1.3.3.6 | ACOX3 or ACAA1 or ACOX2 or ACOX1 | 12054595
Enoyl Coenzyme A Hydratase | H2O + 18E-20-Oxo-20 Coenzyme A-Ltb4 <-> 20 Coenzyme A-20-Oxo-18R-Hydroxyleucotriene B4 | peroxisome | 4.2.1.17 | EHHADH | 12054595
3-Hydroxyacyl Coenzyme A Dehydrogenase | NAD+ + 20 Coenzyme A-20-Oxo-18R-Hydroxyleucotriene B4 <-> H+ + NADH + 18,20-Dioxo-20 Coenzyme A-Leukotriene B4 | peroxisome | 1.1.1.35 | HSD17B4 or EHHADH | 12054595
3-Hydroxyacyl Coenzyme A Dehydrogenase | NAD+ + 20 Coenzyme A-20-Oxo-18R-Hydroxyleucotriene B4 <-> H+ + NADH + 18,20-Dioxo-20 Coenzyme A-Leukotriene B4 | cytosol | 1.1.1.35 | HSD17B10 | 12054595
RE3566 | Prostaglandin-A2 <-> Prostaglandin-C2 | cytosol | 1.13.11.31 | - | 234423
Prostaglandin-Endoperoxide Synthase | 2 Oxygen + (8Z,11Z,14Z)-Eicosatrienoic Acid -> Prostaglandin G1 | cytosol | 1.14.99.1 | - | 9115911, 9732298
Prostaglandin-Endoperoxide Synthase | 2 Oxygen + (8Z,11Z,14Z)-Eicosatrienoic Acid -> Prostaglandin G1 | endoplasmic reticulum | 1.14.99.1 | PTGS1 or PTGS2 | 9115911, 9732298
Prostaglandin-Endoperoxide Synthase | 2 H+ + Prostaglandin G1 <-> H2O + Prostaglandin H1 | endoplasmic reticulum | 1.14.99.1 | PTGS2 or PTGS1 | -
Palmitoyl Coenzyme A Hydrolase | H2O + 13E-Tetranor-16-Oxo-16 Coenzyme A-Lte4 <-> H+ + CoA + 13E-Tetranor-16-Carboxy-Lte4 | peroxisome | 3.1.2.2 | ACOT8 or ACOT4 or BAAT | 11673457
Prostaglandin-E Synthase | Prostaglandin H1 <-> Prostaglandin E1 | nucleus | 5.3.99.3 | PTGES3 | 9115911, 9732298
Carbonyl Reductase (NADPH) | H+ + NADPH + 12-Oxo-20-Carboxy-Leukotriene B4 <-> NADP+ + 12-Oxo-10,11-Dihydro-20-Cooh-Ltb4 | mitochondrion | 1.1.1.184 | DHRS4 | 8244977, 9862787
Carbonyl Reductase (NADPH) | H+ + NADPH + 12-Oxo-20-Carboxy-Leukotriene B4 <-> NADP+ + 12-Oxo-10,11-Dihydro-20-Cooh-Ltb4 | peroxisome | 1.1.1.184 | DHRS4 | 8244977, 9862787
Carbonyl Reductase (NADPH) | H+ + NADPH + W-Carboxy Leukotriene B4 <-> NADP+ + 20-COOH-10,11-Dihydro-Leukotriene B4 | peroxisome | 1.1.1.184 | DHRS4 | 8847485, 9862787
Formation of Thromboxane B2 | H2O + Thromboxane A2 <-> Thromboxane B2 | cytosol | - | - | 21962087
NAD Dependent 11-Hydroxythromboxane B2 Dehydrogenase | NAD+ + Thromboxane B2 -> H+ + NADH + 11-Dehydrothromboxane B2 | cytosol | - | - | -
HMR 1317 | H+ + NADH + 11-Dehydrothromboxane B2 <-> NAD+ + 9S,11,15S-Trihydroxy-Thromboxa-5Z,13E-Dien-1-Oic Acid | cytosol | 5.3.99.5 | - | -
Prostaglandin-Endoperoxide Synthase | 2 Oxygen + Arachidonate -> Prostaglandin-G2 | endoplasmic reticulum | 1.14.99.1 | PTGS2 or PTGS1 | 4521806, 4776443
Prostaglandin-Endoperoxide Synthase | 2 H+ + Prostaglandin-G2 -> H2O + Prostaglandin H2 | endoplasmic reticulum | 1.14.99.1 | PTGS2 or PTGS1 | 4514999
HMR_1319 | H+ + NADH + 6-Keto-Prostaglandin E1 <-> NAD+ + 6-Oxo-Prostaglandin F1Alpha | cytosol | - | - | -
HMR 1318 | 6-Oxo-Prostaglandin F1Alpha <-> H2O + Prostaglandin I2 | cytosol | - | - | -
HMR_1320 | Hydrogen Peroxide + H+ + NADH + 6-Oxo-Prostaglandin F1Alpha <-> H2O + Oxygen + NAD+ + Prostaglandin-F1Alpha | cytosol | - | - | -
HMR_1337 | 11,15-Dioxo-9S-Hydroxy-5Z-Prostenoic Acid <-> 2 H+ + 9S-Hydroxy-11,15-Dioxo-5Z,13E-Prostadienoic Acid | cytosol | 1.1.1.188 | - | -
15-Hydroxyprostaglandin Dehydrogenase (NAD+) | H+ + NADPH + 15-Oxo-Prostaglandin E2-Glyceryl Ester <-> NADP+ + Prostaglandin Pge2 Glyceryl Ester | cytosol | 1.1.1.141 | HPGD | -
RE2070 | Prostaglandin Pge2 Glyceryl Ester <-> H2O + Prostaglandin Pgb2 Glyceryl Ester | cytosol | - | - | 11447235
HMR_1374 | H2O + 11-Oxo-5Z,9,12E,14E-Prostatetraenoic Acid <-> Delta12-Prostaglandin J2 | cytosol | - | - | -
RE3423 | Delta12-Prostaglandin J2 <-> H2O + 15-Deoxy-Prostaglandin J2 | cytosol | 1.4.3.6 | - | 11786541, 8521498
RE2080 | Prostaglandin J2 <-> H2O + 15-Deoxy-Prostaglandin J2 | cytosol | - | - | 10200320, 11786541, 8521498
Glutathione Transferase | Reduced Glutathione + Delta12-Prostaglandin J2 <-> S-(9-Deoxy-Delta9,12-Prostaglandin D2)-Glutathione | cytosol | 2.5.1.18 | - | 9755286
Prostaglandin-F Synthase | H+ + NADPH + S-(9-Deoxy-Delta9,12-Prostaglandin D2)-Glutathione <-> NADP+ + S-(11-Oh-9-Deoxy-Delta9,12-Prostaglandin D2)-Glutathione | cytosol | 1.1.1.188 | - | 9755286
HMR 1373 | Delta12-Prostaglandin J2 <-> Prostaglandin J2 | cytosol | - | - | -
Glutathione Transferase | Reduced Glutathione + Prostaglandin J2 <-> S-(Prostaglandin J2)-Glutathione | cytosol | 2.5.1.18 | - | 9755286
Arachidonate 15-Lipoxygenase | Oxygen + Dihomo-Gamma-Linolenate -> 15-Hydroperoxyeicosa-8Z,11Z,13E-Trienoate | cytosol | 1.13.11.33 | ALOX15 or ALOX15B | -
RE3570 | 2 H+ + 15-Hydroperoxyeicosa-8Z,11Z,13E-Trienoate <-> H2O + 15-Hydroxy-(8Z,11Z,13E)-Eicosatrienoate | cytosol | 1.13.11.31 | - | 10617998, 1329675
Prostaglandin-Endoperoxide Synthase | 2 Oxygen + Dihomo-Gamma-Linolenate -> Prostaglandin G1 | cytosol | 1.14.99.1 | PTGS2 or PTGS1 | 9115911, 9732298
Prostaglandin-Endoperoxide Synthase | 2 Oxygen + Dihomo-Gamma-Linolenate -> Prostaglandin G1 | endoplasmic reticulum | 1.14.99.1 | PTGS2 or PTGS1 | 9115911, 9732298

Subsystem: Eicosanoid metabolism